trichodiene synthase
EC 4.2.3.6
Class: Lyases > Carbon-oxygen lyases > Acting on phosphates
Systematic name: (2E,6E)-farnesyl-diphosphate diphosphate-lyase (cyclizing, trichodiene-forming)
Also called: trichodiene synthetase; sesquiterpene cyclase; trans,trans-farnesyl-diphosphate sesquiterpenoid-lyase

Reaction:
- (2E,6E)-farnesyl diphosphate = trichodiene + diphosphate

Reactions in KEGG:
- trans,trans-Farnesyl diphosphate <=> Trichodiene + Diphosphate (R02306)

Substrates:
- (2E,6E)-farnesyl diphosphate

Products:
- trichodiene; diphosphate

Pathways:
- Sesquiterpenoid and triterpenoid biosynthesis (map00909)

Orthologs:
- trichodiene synthase (TRI5, K12249)

History:
- EC 4.2.3.6 created 1989 as EC 4.1.99.6, transferred 2000 to EC 4.2.3.6

References:
- Hohn TM and Vanmiddlesworth F. Purification and characterization of the sesquiterpene cyclase trichodiene synthetase from Fusarium sporotrichioides. Arch Biochem Biophys 251:756-61 (1986) PMID:3800398
- Hohn TM and Beremand PD. Isolation and nucleotide sequence of a sesquiterpene cyclase gene from the trichothecene-producing fungus Fusarium sporotrichioides. Gene 79:131-8 (1989) PMID:2777086
- Rynkiewicz MJ et al. Structure of trichodiene synthase from Fusarium sporotrichioides provides mechanistic inferences on the terpene cyclization cascade. Proc Natl Acad Sci U S A 98:13543-8 (2001) PMID:11698643
